11 reactions in ModelSEED biochemistry, ordered through shared intermediates.

1. rxn02374 | R03314 | L-Glutamate5-semialdehyde <=> H2O + H+ + 1-Pyrroline-5-carboxylate
2. rxn20881 | RXN-10139.c | Pyruvate + L-Tryptophan <=> L-Alanine + Indolepyruvate | EC 2.6.1.-, 2.6.1.99
3. rxn01448 | S-Adenosyl-L-methionine:indolepyruvate C-methyltransferase | S-Adenosyl-L-methionine + Indolepyruvate <=> S-Adenosyl-homocysteine + H+ + (S)-beta-Methylindolepyruvate | EC 2.1.1.47
4. rxn48401 | unnamed reaction | NAD + (2S,3R)-2-hydroxy-3-(1H-indol-3-yl)butanoate <=> NADH + H+ + (S)-beta-Methylindolepyruvate | EC 1.1.1.397; dG'0 6.4 +/- 0.3 kcal/mol (eQuilibrator)
5. rxn42151 | unnamed reaction | NH3 + indolmycin B => (2R,4E)-2-amino-5-({[(2S,3R)-2-hydroxy-3-(1H-indol-3-yl)butanamido]methanimidoyl}amino)pent-4-enoate
6. rxn46782 | unnamed reaction | (2R,4E)-2-amino-5-({[(2S,3R)-2-hydroxy-3-(1H-indol-3-yl)butanamido]methanimidoyl}amino)pent-4-enoate => N-demethylindolmycin + (2S)-2-amino-5-iminopentanoate
7. rxn46422 | unnamed reaction | S-Adenosyl-L-methionine + N-demethylindolmycin <=> S-Adenosyl-homocysteine + H+ + PA155A | EC 2.1.1.328
8. rxn43899 | unnamed reaction | NAD + L-Arginine <=> NADH + H+ + 4,5-dehydro-L-arginine
9. rxn44507 | unnamed reaction | ATP + 4,5-dehydro-L-arginine + (2S,3R)-2-hydroxy-3-(1H-indol-3-yl)butanoate <=> PPi + AMP + (2R,4E)-2-amino-5-({[(2S,3R)-2-hydroxy-3-(1H-indol-3-yl)butanamido]methanimidoyl}amino)pent-4-enoate
10. rxn46162 | unnamed reaction | Pyruvate + L-Tryptophan => L-Alanine | EC 2.6.1.99; dG'0 -25.8 +/- 1.9 kcal/mol (dGPredictor)
11. rxn48074 | unnamed reaction | NH3 + L-Glutamate5-semialdehyde => H2O + (2S)-2-amino-5-iminopentanoate

Name of this MetaCyc pathway: indolmycin biosynthesis
Classes: Antibiotic Biosynthesis; Secondary Metabolite Biosynthesis